MRK1 (SGD:S000002237)
GO-CAM causal activity model. Organism: Saccharomyces cerevisiae S288C.

Annotated activities:
- MRK1 acts in regulation of protein catabolic process [genetic interaction: PMID 10958669]
- MRK1 has protein serine/threonine kinase activity [sequence similarity: PMID 7695629]
Other statements:
- MRK1 has no recorded location [no data found: GO_REF:0000015]